# Klf12 (Kruppel-like transcription factor 12)

Organism: Mus musculus
Source: TRRUST v2
Content: regulatory links found by sentence-based text mining and checked by hand

Repressed targets (1):
- Tfap2a (transcription factor AP-2, alpha): PMID 10704285, 11373277
